Relations of Homo sapiens RPL7P4 in Comparative Toxicogenomics Database, through Pathway Commons

RPL7P4 is affected by aristolochic acid A [PMID 33212167].